Caption: Construction and optimization of DMP biosynthetic pathway. A) Designed synthetic module for DMP formation. B) Round 1 shows whole‐cell biocatalysis for DMP production by strains with different cofactor recycling systems. Reaction mixture contained 200 × 10−3m l‐threonine and 1 × 10−3 m NAD+ in 0.5 m Tris‐HCl buffer (pH 8.0). 200 × 10−3m pyruvate was added for LDH recycling reactions. 200 × 10−3m pyruvate and 300 × 10−3 m ammonia were added for AlaDH recycling reactions. C) Round 2 shows the DMP production of strains harboring different combinations of Ectdh and nox. Reaction mixture contained 500 × 10−3m l‐threonine and 2 × 10−3m NAD+ in 0.5 m Tris‐HCl buffer (pH 8.0). The bioconversion reactions were performed at 30 °C on 200 rpm shaker for 24 h. All plots show mean ± SD for n = 3 replicates.
Paper: Bioretrosynthesis of Functionalized N‐Heterocycles from Glucose via One‐Pot Tandem Collaborations of Designed Microbes. Jing Feng, et al. Adv Sci (Weinh). 2020 Sep;7(17):2001188. PMC7507072, Figure 4
Pathway figure: Construction and optimization of DMP biosynthetic pathway
